# Methanogenesis, acetate => methane
KEGG module M00357
Class: Pathway modules > Energy metabolism > Methane metabolism

Reaction steps
Step 1: Acetate => Acetyl phosphate. ATP + Acetate <=> ADP + Acetyl phosphate (R00315, EC 2.7.2.1, 2.7.2.15); catalysed by acetate kinase (ackA, K00925). Genes: E. coli ackA.
Step 2: Acetyl phosphate => Acetyl-CoA. Acetyl-CoA + Orthophosphate <=> CoA + Acetyl phosphate (R00230, EC 2.3.1.8); catalysed by phosphate acetyltransferase (pta, K00625).
  Alternative to steps 1-2: Acetate => Acetyl-CoA. ATP + Acetate + CoA <=> AMP + Diphosphate + Acetyl-CoA (R00235, EC 6.2.1.1); catalysed by acetyl-CoA synthetase (ACSS1_2, acs, K01895). Genes: human ACSS2, ACSS1; budding yeast ACS1, ACS2; Arabidopsis ACS; E. coli acs.
Step 3: Acetyl-CoA => 5-Methyl-5,6,7,8-tetrahydromethanopterin. Acetyl-CoA + 5,6,7,8-Tetrahydromethanopterin <=> CoA + 5-Methyl-5,6,7,8-tetrahydromethanopterin + CO (R09096); catalysed by acetyl-CoA decarbonylase/synthase, CODH/ACS complex subunit beta (cdhC, K00193), acetyl-CoA decarbonylase/synthase, CODH/ACS complex subunit delta (cdhD, acsD, K00194), acetyl-CoA decarbonylase/synthase, CODH/ACS complex subunit gamma (cdhE, acsC, K00197).
Step 4: 5-Methyl-5,6,7,8-tetrahydromethanopterin + Coenzyme M => 2-(Methylthio)ethanesulfonate. 5-Methyl-5,6,7,8-tetrahydromethanopterin + Coenzyme M + 2 Sodium cation(side 1) <=> 5,6,7,8-Tetrahydromethanopterin + 2-(Methylthio)ethanesulfonate + 2 Sodium cation(side 2) (R04347, EC 7.2.1.4); catalysed by tetrahydromethanopterin S-methyltransferase subunit A (mtrA, K00577), tetrahydromethanopterin S-methyltransferase subunit B (mtrB, K00578), tetrahydromethanopterin S-methyltransferase subunit C (mtrC, K00579), tetrahydromethanopterin S-methyltransferase subunit D (mtrD, K00580), tetrahydromethanopterin S-methyltransferase subunit E (mtrE, K00581), tetrahydromethanopterin S-methyltransferase subunit F (mtrF, K00582), tetrahydromethanopterin S-methyltransferase subunit G (mtrG, K00583), tetrahydromethanopterin S-methyltransferase subunit H (mtrH, K00584).
Step 5: 2-(Methylthio)ethanesulfonate + Coenzyme B => Methane + Coenzyme M 7-mercaptoheptanoylthreonine-phosphate heterodisulfide. Coenzyme B + 2-(Methylthio)ethanesulfonate <=> Coenzyme M 7-mercaptoheptanoylthreonine-phosphate heterodisulfide + Methane (R04541, EC 2.8.4.1); catalysed by methyl-coenzyme M reductase alpha subunit (mcrA, K00399), methyl-coenzyme M reductase beta subunit (mcrB, K00401), methyl-coenzyme M reductase gamma subunit (mcrG, K00402).
Step 6: Coenzyme M 7-mercaptoheptanoylthreonine-phosphate heterodisulfide => Coenzyme B + Coenzyme M. Coenzyme B + Coenzyme M + 2 Oxidized ferredoxin <=> Coenzyme M 7-mercaptoheptanoylthreonine-phosphate heterodisulfide + 2 Reduced ferredoxin + 2 H+ (R11931, EC 1.8.7.3); catalysed by heterodisulfide reductase subunit A2 (hdrA2, K03388), heterodisulfide reductase subunit B2 (hdrB2, K03389), heterodisulfide reductase subunit C2 (hdrC2, K03390), heterodisulfide reductase subunit A1 (hdrA1, K22480), heterodisulfide reductase subunit B1 (hdrB1, K22481), heterodisulfide reductase subunit C1 (hdrC1, K22482). Alternatively: Coenzyme M 7-mercaptoheptanoylthreonine-phosphate heterodisulfide + Dihydromethanophenazine <=> Coenzyme B + Coenzyme M + Methanophenazine (R04540, EC 1.8.98.1); catalysed by heterodisulfide reductase subunit D (hdrD, K08264), heterodisulfide reductase subunit E (hdrE, K08265). Alternatively: Coenzyme B + Coenzyme M + 2 Coenzyme F420 + 2 Reduced ferredoxin + 2 H+ <=> Coenzyme M 7-mercaptoheptanoylthreonine-phosphate heterodisulfide + 2 Reduced coenzyme F420 + 2 Oxidized ferredoxin (R11928, EC 1.8.98.4); catalysed by heterodisulfide reductase subunit A2 (hdrA2, K03388), heterodisulfide reductase subunit B2 (hdrB2, K03389), heterodisulfide reductase subunit C2 (hdrC2, K03390). Alternatively: Coenzyme B + Coenzyme M + 2 Reduced ferredoxin + 2 H+ <=> Coenzyme M 7-mercaptoheptanoylthreonine-phosphate heterodisulfide + 2 Oxidized ferredoxin + 2 Hydrogen (R11943, EC 1.8.98.5); catalysed by heterodisulfide reductase subunit A2 (hdrA2, K03388), heterodisulfide reductase subunit B2 (hdrB2, K03389), heterodisulfide reductase subunit C2 (hdrC2, K03390), F420-non-reducing hydrogenase large subunit (mvhA, vhuA, K14126), F420-non-reducing hydrogenase iron-sulfur subunit (mvhD, vhuD, K14127), F420-non-reducing hydrogenase small subunit (mvhG, vhuG, K14128). Alternatively: Coenzyme B + Coenzyme M + 2 Reduced ferredoxin + 2 CO2 + 2 H+ <=> Coenzyme M 7-mercaptoheptanoylthreonine-phosphate heterodisulfide + 2 Oxidized ferredoxin + 2 Formate (R11944, EC 1.8.98.6); catalysed by formate dehydrogenase (coenzyme F420) beta subunit (fdhB, K00125), heterodisulfide reductase subunit A2 (hdrA2, K03388), heterodisulfide reductase subunit B2 (hdrB2, K03389), heterodisulfide reductase subunit C2 (hdrC2, K03390), F420-non-reducing hydrogenase iron-sulfur subunit (mvhD, vhuD, K14127), formate dehydrogenase (coenzyme F420) alpha subunit (fdhA, K22516).

Required orthologs, block by block
Step 1: [acetate kinase (ackA, K00925), then phosphate acetyltransferase (pta, K00625)] or acetyl-CoA synthetase (ACSS1_2, acs, K01895)
Step 2: complex of acetyl-CoA decarbonylase/synthase, CODH/ACS complex subunit beta (cdhC, K00193) + acetyl-CoA decarbonylase/synthase, CODH/ACS complex subunit gamma (cdhE, acsC, K00197) + acetyl-CoA decarbonylase/synthase, CODH/ACS complex subunit delta (cdhD, acsD, K00194)
Step 3: complex of tetrahydromethanopterin S-methyltransferase subunit A (mtrA, K00577) + tetrahydromethanopterin S-methyltransferase subunit B (mtrB, K00578) + tetrahydromethanopterin S-methyltransferase subunit C (mtrC, K00579) + tetrahydromethanopterin S-methyltransferase subunit D (mtrD, K00580) + tetrahydromethanopterin S-methyltransferase subunit E (mtrE, K00581) + optionally tetrahydromethanopterin S-methyltransferase subunit F (mtrF, K00582) + optionally tetrahydromethanopterin S-methyltransferase subunit G (mtrG, K00583) + tetrahydromethanopterin S-methyltransferase subunit H (mtrH, K00584)
Step 4: complex of methyl-coenzyme M reductase alpha subunit (mcrA, K00399) + methyl-coenzyme M reductase beta subunit (mcrB, K00401) + methyl-coenzyme M reductase gamma subunit (mcrG, K00402)
Step 5: [complex of heterodisulfide reductase subunit A1 (hdrA1, K22480) + heterodisulfide reductase subunit B1 (hdrB1, K22481) + heterodisulfide reductase subunit C1 (hdrC1, K22482)] or [complex of heterodisulfide reductase subunit A2 (hdrA2, K03388) + heterodisulfide reductase subunit B2 (hdrB2, K03389) + heterodisulfide reductase subunit C2 (hdrC2, K03390)] or [complex of heterodisulfide reductase subunit D (hdrD, K08264) + heterodisulfide reductase subunit E (hdrE, K08265)] or [complex of heterodisulfide reductase subunit A2 (hdrA2, K03388) + heterodisulfide reductase subunit B2 (hdrB2, K03389) + heterodisulfide reductase subunit C2 (hdrC2, K03390) + F420-non-reducing hydrogenase iron-sulfur subunit (mvhD, vhuD, K14127) + [[complex of F420-non-reducing hydrogenase large subunit (mvhA, vhuA, K14126) + F420-non-reducing hydrogenase small subunit (mvhG, vhuG, K14128)] or [complex of formate dehydrogenase (coenzyme F420) alpha subunit (fdhA, K22516) + formate dehydrogenase (coenzyme F420) beta subunit (fdhB, K00125)]]]

Logical definition
((K00925 K00625),K01895) (K00193+K00197+K00194) (K00577+K00578+K00579+K00580+K00581-K00582-K00583+K00584) (K00399+K00401+K00402) (K22480+K22481+K22482,K03388+K03389+K03390,K08264+K08265,K03388+K03389+K03390+K14127+(K14126+K14128,K22516+K00125))

Organisms with the complete set
  84 genomes: Archaea 84
  Including Methanocaldococcus fervens, Methanococcus maripaludis S2, Methanococcus maripaludis C5, Methanococcus maripaludis C6, Methanococcus maripaludis C7, Methanococcus maripaludis X1

Pathways
  Methane metabolism (map00680)
  Metabolic pathways (map01100)
  Microbial metabolism in diverse environments (map01120)
  Carbon metabolism (map01200)

References
  Liu Y and Whitman WB. Metabolic, phylogenetic, and ecological diversity of the methanogenic archaea. Ann N Y Acad Sci 1125:171-89 (2008) doi:10.1196/annals.1419.019
  Welander PV and Metcalf WW. Loss of the mtr operon in Methanosarcina blocks growth on methanol, but not methanogenesis, and reveals an unknown methanogenic pathway. Proc Natl Acad Sci U S A 102:10664-9 (2005) doi:10.1073/pnas.0502623102
